MNXR172359: meprin A

Reaction: Ser-Pro-Npa-Arg + 2ABz-Arg-Pro-Gly-Ala = 2ABz-Arg-Pro-Gly-Ala-Ser-Pro-Npa-Arg + H2O
Not balanced or not checked.
Compounds:
- Ser-Pro-Npa-Arg (MNXM1099798; sabiorkM:30305)
- 2ABz-Arg-Pro-Gly-Ala (MNXM1099838; sabiorkM:30346)
- 2ABz-Arg-Pro-Gly-Ala-Ser-Pro-Npa-Arg (MNXM1099839; sabiorkM:30347)
- H2O (WATER; mnx:WATER), H2O, charge 0, SMILES [H]O[H]
EC numbers: 3.4.24.18 (meprin A)

The same reaction in each source database:
- SABIO-RK 14501: H2O + 2ABz-Arg-Pro-Gly-Ala-Ser-Pro-Npa-Arg = Ser-Pro-Npa-Arg + 2ABz-Arg-Pro-Gly-Ala
